EC 1.13.11.52: indoleamine 2,3-dioxygenase

Reaction catalysed:
- D-tryptophan + O2 = N-formyl-D-kynurenine
- L-tryptophan + O2 = N-formyl-L-kynurenine
Other names: IDO; tryptophan pyrrolase
Comments:
- Requires ascorbic acid and methylene blue for activity.
- Has broader substrate specificity than EC 1.13.11.11.
- Is induced in response to pathological conditions and host-defense mechanisms.
- While the enzyme is more active with D-tryptophan than L-tryptophan, its only known function to date is in the metabolism of L-tryptophan.
- Superoxide radicals can replace O2 as oxygen donor.
Class: Oxidoreductases (EC 1.-.-.-) > Acting on single donors with incorporation of molecular oxygen (oxygenases). The oxygen incorporated need not be derived from O2 (EC 1.13.-.-) > With incorporation of two atoms of oxygen (EC 1.13.11.-)
Rhea reactions: D-tryptophan + O2 = N-formyl-D-kynurenine (RHEA:14189); L-tryptophan + O2 = N-formyl-L-kynurenine (RHEA:24536)
Cofactors recorded on its proteins: heme (5), heme b (3)
Pathways recorded on its proteins:
- Secondary metabolite biosynthesis (4)
- Amino-acid degradation; L-tryptophan degradation via kynurenine pathway; L-kynurenine from L-tryptophan (1)
- Cofactor biosynthesis; NAD(+) biosynthesis (1)

Swiss-Prot proteins (8 in 8 organisms):
- Aspergillus candidus: acdA (A0A2I2F272)
- Aspergillus nanangensis: nanC (A0A6G9KIF9)
- Aspergillus terreus (strain NIH 2624 / FGSC A1156): tpzB (Q0CG33)
- Homo sapiens (Human): IDO1 (P14902)
- Mus musculus (Mouse): Ido1 (P28776)
- Penicillium citrinum: P0DUR8
- Rattus norvegicus (Rat): Ido1 (Q9ERD9)
- Saccharomyces cerevisiae (strain ATCC 204508 / S288c) (Baker's yeast): BNA2 (P47125)
